Organism: Bacillus subtilis 168
Source: SubtiWiki

Genes in order:
1. acpS (BSU_04620): acyl-carrier protein synthase
2. ydcC

Operon: acpS to ydcC operon
